2 reactions in ModelSEED biochemistry, ordered through shared intermediates.

1. L-Glutamate + GTP + Coenzyme F420-0 <=> Phosphate + GDP + H+ + coenzyme gamma-F420-1
  coenzyme F420-0:L-glutamate ligase, rxn24597; EC 6.3.2.31
2. L-Glutamate + GTP + coenzyme gamma-F420-1 <=> Phosphate + GDP + H+ + coenzyme F420-2
  CofE-AF, rxn24598; EC 6.3.2.34

Name of this MetaCyc pathway: factor 420 polyglutamylation
Classes: Cofactor, Prosthetic Group, Electron Carrier, and Vitamin Biosynthesis